picrocrocin
Homo sapiens, Comparative Toxicogenomics Database, MeSH C087962

Picrocrocin results in increased activity of protein:
- TRPA1 (PMID 30636360)

Interactions in context:
- 2-(1,3-dimethyl-2,6-dioxo-1,2,3,6-tetrahydro-7H-purin-7-yl)-N-(4-isopropylphenyl)acetamide inhibits the reaction [picrocrocin results in increased activity of TRPA1 protein] (PMID 30636360)

Effects on cell and tissue processes:
- 2-(1,3-dimethyl-2,6-dioxo-1,2,3,6-tetrahydro-7H-purin-7-yl)-N-(4-isopropylphenyl)acetamide inhibits the reaction [picrocrocin results in increased positive regulation of release of sequestered calcium ion into cytosol], in HEK293 Cells (PMID 30636360)
- 2-(1,3-dimethyl-2,6-dioxo-1,2,3,6-tetrahydro-7H-purin-7-yl)-N-(4-isopropylphenyl)acetamide inhibits the reaction [picrocrocin results in increased positive regulation of release of sequestered calcium ion into cytosol], in Lung, Fibroblasts (PMID 30636360)
- picrocrocin results in increased positive regulation of release of sequestered calcium ion into cytosol, in HEK293 Cells (PMID 30636360)
- picrocrocin results in increased positive regulation of release of sequestered calcium ion into cytosol, in Lung, Fibroblasts (PMID 30636360)
- TRPA1 promotes the reaction [picrocrocin results in increased positive regulation of release of sequestered calcium ion into cytosol], in HEK293 Cells (PMID 30636360)
